Pathway figure: Genomic and nongenomic cross talk of the GnRHR and GR signaling pathways on the GnRHR promoter in LBT2 cells
Paper: Genomic and Nongenomic Cross Talk between the Gonadotropin-Releasing Hormone Receptor and Glucocorticoid Receptor Signaling Pathways. Andrea Kotitschke, et al. Mol Endocrinol.  November 1, 2009;23(11):1726-1745. PMC5419167, Fig. 7
Text mining of the figure suggests these Homo sapiens genes: GRIP1, JUN, GNRHR

Caption: Model for genomic and nongenomic cross talk of the GnRHR and GR signaling pathways on the GnRHR promoter in LβT2 cells. A proposed model for GR-mediated regulation of the GnRHR promoter in LβT2 cells in the absence (A) or presence of dex (B) or GnRH (C) or both dex and GnRH (D) is shown. The GR is depicted in two different conformations, one activated by dex with the GR phosphorylated at Ser-220 and Ser-234 (indicated by PP) and another activated by GnRH via the GnRHR, G-protein q (Gq) ( ), PKC, or ERK pathway, with the GR phosphorylated at Ser-234 (indicated by P). We speculate that a transcription factor X(X) bound at an as yet unidentified response element (RE) is required for the dex response in B, because we do not obtain a dex response on a simple AP-1 reporter construct. The coactivator GRIP-1 is shown associated with the dex-activated GR in B and D, consistent with our results. We speculate that another as yet unidentified coactivator Y(Y) is associated with the GnRH-activated GR in C. Consistent with our data, we depict the recruitment of SRC-1 coactivator only in D. The model would be consistent with our data, although it should be noted that we have no direct proof for the monomer vs. dimer status of the GR or for a direct interaction between the GR and AP-1 proteins or factor X or for a lack of involvement of other cofactors, kinases, or phosphatases not investigated.
